Pathway figure: Pi, Glutamine and the Essential Amino Acids in Modulating the Metabolism in Diabetes and Cancer
Paper: The Role of Pi, Glutamine and the Essential Amino Acids in Modulating the Metabolism in Diabetes and Cancer. Lakshmipathi Vadlakonda, et al. J Diabetes Metab Disord. 2020 Dec;19(2):1731-1775. PMC7843791, F6

Caption: Stress Induced Reprogrammes of Metabolism, Cellular Respiration and Fatty acid oxidation. a Hyperactive mTORC1 inhibits mTORC2, resulting in the depletion of nutrients, which has a starvation effect and inhibits the mTOC1. Stress activates the sympathetic nervous system, and cAMP pathway and the anchorage independent cell proliferation. Starvation effect activates the fatty acids uptake and metabolism. The binding of fatty acids to the cell surface receptors activate the downstream GPCR signalling (Inset box), which activates the second messengers, the diacyl glycerol, Inositol phosphates, Ca++ ions, as well as the protein kinases, PKA and PKC signalling (see of the text for details). Fatty acids entry into the cells activates the peroxisome proliferator activated receptors (PPARα,β and γ), which activate the fatty acids uptake and β-oxidation in mitochondria, inhibition of mTORC1 activates AMPK, which activates the autophagy and increases the membrane plasticity for enhanced communication between the cytoplasm, nucleus and organelles. b EMT induces the PKM2 translocation into mitochondria, and together with PDH and the p300 activates the epigenetic trans acetylation of histones, p53 and MDM2. The tumour protein p53 is inactive in stem cells, acetylation activates the protein. P53 has multiple functions in the survival of pluripotent stem cells, in response to amino acids deprivation, it transcribes the cell cycle inhibitors and arrests the cell cycle, it activates the transcription of components of the cytochrome oxidase (COX2) (complex IV) of the respiratory chain in mitochondria and activates respiration. The mitochondrial respiratory chain assembly and increases the respiration and metabolic reprogramming. GCN2 dependent activation of ATF4 activates the survival pathways of proliferative cells (see Fig. ). c String gene network produced by feeding the putative genes (TGFB1 , EPAS1 , ACO1 , IDH1 , SOD1 , PKM2, HIF1, GCN2 and AMPK) involved in the EMT and metabolic reprogramming demonstrating the interacting networks between the AMPK, HIF1&2, mitochondrial respiratory complex (COX2) assembly, the IDH and aconitase and SOD pathways, which link the mitochondrial respiration to activation of biosynthesis
